Candidate Homo sapiens genes, from OCR of the figure and alias matching: NAMPT, NMNAT1

Caption: NAD+ Biosynthesis. De Novo NAD+ synthesis starts with the conversion of Nicotinic Acid to Nicotinic Acid Mononucleotide (NAMN) by nicotinic acid phosphoribosyltransferase (npt). NAMN is then converted to Nicotinic acid adenine dinucleotide (NAAD) by nicotinic acid/nicotinamide mononucleotide adenylyltransferase (Nmnat). NAAD is finally converted to NAD+ by NAD synthetase. The salvage pathway utilizes Nicotinamide, which is converted to Nicotinamide mononucleotide (NMN) by nicotinamide phosphoribosyltranferase (Nampt). Nmnat then converts NMN to NAD+. The salvage pathway is continually active as NAD+ is degraded by PARP-1 and other proteins (adapted from ).
Paper: NAD+ Depletion or PAR Polymer Formation: Which Plays the Role of Executioner in Ischemic Cell Death?. Chad Siegel, et al. Acta Physiol (Oxf). ;203(1):225-234. PMC3135708, F3
Pathway figure: NAD+ Biosynthesis
